MNXR164738: reaction in the MetaNetX namespace

Reaction: H(+) (MNXM1) + (4S,6S,7R,8S)-7,10-dihydroxy-8-(hydroxymethyl)-2,5-diazatricyclo[7.4.0.04,6]trideca-1(9),10,12-triene-12-carboxy-[acp] (MNXM744002) + phosphate (MNXM9) + H2O (WATER) = 3-{[(2S,3S,4S,5R)-2-amino-3,4,6-trihydroxy-5-phosphohexyl]amino}-5-hydroxybenzoyl-[acp] (MNXM743737)
Mass and charge balanced.
Compounds:
- H(+) (MNXM1; mnx:PROTON), H, charge 1, SMILES [H+]
- (4S,6S,7R,8S)-7,10-dihydroxy-8-(hydroxymethyl)-2,5-diazatricyclo[7.4.0.04,6]trideca-1(9),10,12-triene-12-carboxy-[acp] (MNXM744002; metacycM:Pre-Mitomycin-C-ACP), C27H39N5O12PS*2, charge -1, SMILES [*]N[C@@H](COP(=O)([O-])OCC(C)(C)[C@@H](O)C(=O)NCCC(=O)NCCSC(=O)C1=CC2=C(C(O)=C1)[C@@H](CO)[C@@H](O)[C@H]1N[C@H]1CN2)C([*])=O
- phosphate (MNXM9; chebi:43474), HO4P, charge -2, SMILES [H]OP(=O)([O-])[O-]
- H2O (WATER; mnx:WATER), H2O, charge 0, SMILES [H]O[H]
- 3-{[(2S,3S,4S,5R)-2-amino-3,4,6-trihydroxy-5-phosphohexyl]amino}-5-hydroxybenzoyl-[acp] (MNXM743737; metacycM:2-Amino-4OH-Hexamino-P-benzoyl-ACP), C27H43N5O17P2S*2, charge -2, SMILES [*]N[C@@H](COP(=O)([O-])OCC(C)(C)[C@@H](O)C(=O)NCCC(=O)NCCSC(=O)C1=CC(NC[C@H]([NH3+])[C@H](O)[C@H](O)[C@@H](CO)OP(=O)([O-])[O-])=CC(O)=C1)C([*])=O

The same reaction in each source database:
- MetaCyc RXN-20319: 3-{[(2S,3S,4S,5R)-2-amino-3,4,6-trihydroxy-5-phosphohexyl]amino}-5-hydroxybenzoyl-[acp] => (4S,6S,7R,8S)-7,10-dihydroxy-8-(hydroxymethyl)-2,5-diazatricyclo[7.4.0.04,6]trideca-1(9),10,12-triene-12-carboxy-[acp] + phosphate + H2O + H+
